# Neurl1 (neuralized E3 ubiquitin protein ligase 1A)

Organism: Mus musculus
Source: UbiBrowser, known E3 ligase substrates

E3 family: RING

Substrates (2):
- Jag1 (jagged 1): PMID 22199232
- Pde9a (phosphodiesterase 9A): Neuralized family member NEURL1 is a ubiquitin ligase for the cGMP-specific phosphodiesterase 9A.; PMID 31068605
